A biochemical reaction

## Equation
L-Leucine + 2-Oxoglutarate <=> 4-Methyl-2-oxopentanoate + L-Glutamate

## Compounds
  L-Glutamate (C00025, C5H9NO4)
  2-Oxoglutarate (C00026, C5H6O5)
  L-Leucine (C00123, C6H13NO2)
  4-Methyl-2-oxopentanoate (C00233, C6H10O3)

## Substrate-product pairs
  L-Glutamate / 2-Oxoglutarate (RC00006)
  L-Leucine / 4-Methyl-2-oxopentanoate (RC00006)

## Pathways
  Valine, leucine and isoleucine degradation (map00280)
  Valine, leucine and isoleucine biosynthesis (map00290)
  Glucosinolate biosynthesis (map00966)
  Metabolic pathways (map01100)
  Biosynthesis of secondary metabolites (map01110)
  2-Oxocarboxylic acid metabolism (map01210)
  Biosynthesis of amino acids (map01230)

## Modules
  Leucine degradation, leucine => acetoacetate + acetyl-CoA (M00036)

This reaction is L-leucine:2-oxoglutarate aminotransferase.
KEGG reaction R01090

## Enzymes
  branched-chain-amino-acid transaminase (EC 2.6.1.42)
  leucine transaminase (EC 2.6.1.6)
  2-aminohexanoate transaminase (EC 2.6.1.67)

## Orthologs
  branched-chain amino acid aminotransferase (ilvE, K00826): human BCAT1, BCAT2; budding yeast BAT1, BAT2; Arabidopsis BCAT-1, BCAT-2, BCAT7, AT1G50110, BCAT3, ATBCAT-5; E. coli ilvE

## Cross-references
  RHEA: 18324
